Formation of double-strand breaks (DSB) to initiate meiotic recombination (Human).
Organism: Homo sapiens
Type: Gene Ontology causal activity model
Gene products: BRCA2, DMC1, PRDM9, RAD51, SPO11

Steps, upstream to downstream:
1. histone H3K4 methyltransferase activity, enabled by PRDM9 [direct assay: PMID 26833727]
   occurs in: chromosome [GO_REF:0000024]
   part of: positive regulation of reciprocal meiotic recombination [PMID 21750151]
   directly positively regulates (+) step 2 (SPO11 DNA endonuclease activity) [direct assay: PMID 26833727]

2. DNA endonuclease activity, enabled by SPO11 [sequence similarity: GO_REF:0000024]
   occurs in: site of double-strand break [GO_REF:0000024]
   part of: meiotic DNA double-strand break formation (part of reciprocal meiotic recombination) [GO_REF:0000024]
   directly positively regulates (+) step 3 (RAD51 single-stranded DNA binding) [sequence similarity: GO_REF:0000024]

3. single-stranded DNA binding, enabled by RAD51 [sequence similarity: GO_REF:0000024]
   occurs in: site of double-strand break [PMID 19303847]
   part of: double-strand break repair involved in meiotic recombination (part of reciprocal meiotic recombination) [GO_REF:0000024]
   directly positively regulates (+) step 5 (DMC1 DNA strand exchange activity) [sequence similarity: GO_REF:0000024]

4. protein-macromolecule adaptor activity, enabled by BRCA2 [direct assay: PMID 39333100]
   input: DMC1 [PMID 39333100]
   part of: DNA recombinase assembly (part of double-strand break repair involved in meiotic recombination) [PMID 39333100]
   directly positively regulates (+) step 5 (DMC1 DNA strand exchange activity) [direct assay: PMID 39333100]

5. DNA strand exchange activity, enabled by DMC1 [direct assay: PMID 15164066]
   occurs in: chromosome [PMID 15164066]
   part of: double-strand break repair involved in meiotic recombination (part of reciprocal meiotic recombination) [PMID 15164066]